Compound: 4-(2-Amino-5-hydroxyphenyl)-2,4-dioxobutanoate
KEGG compound C05652

Properties:
- Formula: C10H9NO5
- Exact mass: 223.0481
- Mol weight: 223.18

Reactions:
- 5-Hydroxykynurenine + 2-Oxo acid <=> 4-(2-Amino-5-hydroxyphenyl)-2,4-dioxobutanoate + Amino acid (R04913, EC 2.6.1.-)
- 4-(2-Amino-5-hydroxyphenyl)-2,4-dioxobutanoate <=> 6-Hydroxykynurenate + H2O (R04914)

Pathways:
- Tryptophan metabolism (map00380)

Cross-references:
- PubChem: 7963
- ChEBI: 28350
- J-GLOBAL: J2.756.661H
